Text mining of the figure suggests these Homo sapiens genes: TUG1, UCA1, MIR204, MIR148B, HOTAIRM1, H19, LINC00239, DNMT3A, MEG3, IGF1R, IRAIN, PANDAR, TAM, XIST

Caption: LncRNAs in acute myeloid leukemia. Well-known examples of lncRNAs and how they influence key genes, and processes, are involved in tumor development and tumor suppression. The solid lines show the results of lncRNA expression, while the dashed lines identify pathways that are decreased upon lncRNA expression
Paper: Long noncoding RNAs in acute myeloid leukemia: biomarkers, prognostic indicators, and treatment potential. Maryam Farajzadeh, et al. Cancer Cell Int. 2025;25(NA). PMC11972515, F2
Pathway figure: LncRNAs in acute myeloid leukemia
